Relations of Homo sapiens MRPS18B in PhosphoSitePlus, through Pathway Commons

MRPS18B has its phosphorylation controlled by CDK2 [PMID 18691976, 18847512, 23186163, 23749302, 25159151, 25814448].